# Arf-GAP with coiled-coil, ANK repeat and PH domain-containing protein 1 (gene ACAP1, UniProt A5PK26, BMDBP01331)

Organism: Bos taurus
Type: enzyme
General function: Involved in ARF GTPase activator activity
Specific function: GTPase-activating protein (GAP) for ADP ribosylation factor 6 (ARF6) required for clathrin-dependent export of proteins from recycling endosomes to trans-Golgi network and cell surface. Required for regulated export of ITGB1 from recycling endosomes to the cell surface and ITGB1-dependent cell migration (By similarity).

## Associated metabolites
Zinc; 1-Phosphatidyl-1D-myo-inositol 3-phosphate; PIP2(16:0/16:0); PIP2(16:0/16:1(9Z)); PIP2(16:0/16:2(9Z,12Z)); PIP2(16:0/18:0); PIP2(16:0/18:1(11Z)); PIP2(16:0/18:1(9Z)); PIP2(16:0/18:2(9Z,12Z)); PIP2(16:0/20:1(11Z)); PIP2(16:0/20:2(11Z,14Z)); PIP2(16:0/20:3(5Z,8Z,11Z)); PIP2(16:0/20:3(8Z,11Z,14Z)); PIP2(16:0/20:4(5Z,8Z,11Z,14Z)); PIP2(16:0/20:4(8Z,11Z,14Z,17Z)); PIP2(16:0/22:2(13Z,16Z)); PIP2(16:0/22:3(10Z,13Z,16Z)); PIP2(16:0/22:4(10Z,13Z,16Z,19Z)); PIP2(16:0/22:4(7Z,10Z,13Z,16Z)); PIP2(16:0/22:5(4Z,7Z,10Z,13Z,16Z)); PIP2(16:0/22:5(7Z,10Z,13Z,16Z,19Z)); PIP2(16:1(9Z)/16:0); PIP2(16:1(9Z)/16:1(9Z)); PIP2(16:1(9Z)/18:0); PIP2(16:1(9Z)/18:1(11Z)); PIP2(16:1(9Z)/18:1(9Z)); PIP2(16:2(9Z,12Z)/16:0); PIP2(16:2(9Z,12Z)/18:0); PIP2(16:2(9Z,12Z)/22:3(10Z,13Z,16Z)); PIP2(18:0/16:0); PIP2(18:0/16:1(9Z)); PIP2(18:0/16:2(9Z,12Z)); PIP2(18:0/18:1(11Z)); PIP2(18:0/18:1(9Z)); PIP2(18:0/18:2(9Z,12Z)); PIP2(18:0/18:3(6Z,9Z,12Z)); PIP2(18:0/18:3(9Z,12Z,15Z)); PIP2(18:0/20:2(11Z,14Z)); PIP2(18:0/20:3(5Z,8Z,11Z)); PIP2(18:0/20:3(8Z,11Z,14Z)); PIP2(18:0/20:4(5Z,8Z,11Z,14Z)); PIP2(18:0/20:4(8Z,11Z,14Z,17Z)); PIP2(18:1(11Z)/16:0); PIP2(18:1(11Z)/16:1(9Z)); PIP2(18:1(11Z)/18:0); PIP2(18:1(11Z)/18:1(11Z)); PIP2(18:1(11Z)/18:1(9Z)); PIP2(18:1(11Z)/18:2(9Z,12Z)); PIP2(18:1(11Z)/18:3(6Z,9Z,12Z)); PIP2(18:1(11Z)/18:3(9Z,12Z,15Z)); PIP2(18:1(11Z)/20:1(11Z)); PIP2(18:1(11Z)/20:3(5Z,8Z,11Z)); PIP2(18:1(11Z)/20:3(8Z,11Z,14Z)); PIP2(18:1(11Z)/20:4(5Z,8Z,11Z,14Z)); PIP2(18:1(11Z)/20:4(8Z,11Z,14Z,17Z)); PIP2(18:1(9Z)/16:0); PIP2(18:1(9Z)/16:1(9Z)); PIP2(18:1(9Z)/18:0); PIP2(18:1(9Z)/18:1(11Z)); PIP2(18:1(9Z)/18:1(9Z)); PIP2(18:1(9Z)/18:2(9Z,12Z)); PIP2(18:1(9Z)/18:3(6Z,9Z,12Z)); PIP2(18:1(9Z)/18:3(9Z,12Z,15Z)); PIP2(18:1(9Z)/20:1(11Z)); PIP2(18:1(9Z)/20:3(5Z,8Z,11Z)); PIP2(18:1(9Z)/20:3(8Z,11Z,14Z)); PIP2(18:1(9Z)/20:4(5Z,8Z,11Z,14Z)); PIP2(18:1(9Z)/20:4(8Z,11Z,14Z,17Z)); PIP2(18:2(9Z,12Z)/16:0); PIP2(18:2(9Z,12Z)/18:0); PIP2(18:2(9Z,12Z)/18:1(11Z)); PIP2(18:2(9Z,12Z)/18:1(9Z)); PIP2(18:2(9Z,12Z)/18:2(9Z,12Z)); PIP2(18:2(9Z,12Z)/20:0); PIP2(18:2(9Z,12Z)/20:1(11Z)); PIP2(18:2(9Z,12Z)/20:2(11Z,14Z)); PIP2(18:2(9Z,12Z)/20:3(5Z,8Z,11Z)); PIP2(18:2(9Z,12Z)/20:3(8Z,11Z,14Z)); PIP2(18:3(6Z,9Z,12Z)/18:0); PIP2(18:3(6Z,9Z,12Z)/18:1(11Z)); PIP2(18:3(6Z,9Z,12Z)/18:1(9Z)); PIP2(18:3(9Z,12Z,15Z)/18:0); PIP2(18:3(9Z,12Z,15Z)/18:1(11Z)); PIP2(18:3(9Z,12Z,15Z)/18:1(9Z)); PIP2(20:0/18:2(9Z,12Z)); PIP2(20:1(11Z)/16:0); PIP2(20:1(11Z)/18:1(11Z)); PIP2(20:1(11Z)/18:1(9Z)); PIP2(20:1(11Z)/18:2(9Z,12Z)); PIP2(20:2(11Z,14Z)/16:0); PIP2(20:2(11Z,14Z)/18:0); PIP2(20:2(11Z,14Z)/18:2(9Z,12Z)); PIP2(20:3(5Z,8Z,11Z)/16:0); PIP2(20:3(5Z,8Z,11Z)/18:0); PIP2(20:3(5Z,8Z,11Z)/18:1(11Z)); PIP2(20:3(5Z,8Z,11Z)/18:1(9Z)); PIP2(20:3(5Z,8Z,11Z)/18:2(9Z,12Z)); PIP2(20:3(8Z,11Z,14Z)/16:0); PIP2(20:3(8Z,11Z,14Z)/18:0); PIP2(20:3(8Z,11Z,14Z)/18:1(11Z)); PIP2(20:3(8Z,11Z,14Z)/18:1(9Z)); PIP2(20:3(8Z,11Z,14Z)/18:2(9Z,12Z)); PIP2(20:4(5Z,8Z,11Z,14Z)/16:0); PIP2(20:4(5Z,8Z,11Z,14Z)/18:0); PIP2(20:4(5Z,8Z,11Z,14Z)/18:1(11Z)); PIP2(20:4(5Z,8Z,11Z,14Z)/18:1(9Z)); PIP2(20:4(8Z,11Z,14Z,17Z)/16:0); PIP2(20:4(8Z,11Z,14Z,17Z)/18:0); PIP2(20:4(8Z,11Z,14Z,17Z)/18:1(11Z)); PIP2(20:4(8Z,11Z,14Z,17Z)/18:1(9Z)); PIP2(22:2(13Z,16Z)/16:0); PIP2(22:3(10Z,13Z,16Z)/16:0); PIP2(22:3(10Z,13Z,16Z)/16:2(9Z,12Z)); PIP2(22:4(10Z,13Z,16Z,19Z)/16:0); PIP2(22:4(7Z,10Z,13Z,16Z)/16:0); PIP2(22:5(4Z,7Z,10Z,13Z,16Z)/16:0); PIP2(22:5(7Z,10Z,13Z,16Z,19Z)/16:0); PIP3(16:0/16:0); PIP3(16:0/16:1(9Z)); PIP3(16:0/18:1(11Z)); PIP3(16:0/18:1(9Z)); PIP3(18:0/16:1(9Z)); PIP3(18:0/18:1(11Z)); PIP3(18:0/18:1(9Z)); PIP3(18:1(11Z)/18:1(11Z)); PIP3(18:1(11Z)/18:1(9Z)); PIP3(18:1(11Z)/20:3(5Z,8Z,11Z)); PIP3(18:1(11Z)/20:3(8Z,11Z,14Z)); PIP3(18:1(9Z)/18:1(11Z)); PIP3(18:1(9Z)/18:1(9Z)); PIP3(18:1(9Z)/20:3(5Z,8Z,11Z)); PIP3(18:1(9Z)/20:3(8Z,11Z,14Z)); PIP3(18:2(9Z,12Z)/20:1(11Z))